Peters anomaly
Organism: Homo sapiens
Source: UniProt keyword, keyword

Members (5):
- CYP1B1, FOXC1, FOXE3, PAX6, PITX2